Possible Homo sapiens genes, matched automatically to the figure's text: CD38, CLOCK, FOXO1, NAMPT, IDH1
Possible Mus musculus genes, matched automatically to the figure's text: Cd38, ac, Clock, Foxo1, Myc, Nampt, Idh1

Caption: NAD+ deficits in aging-associated dysfunction and cancer. Environmental stimuli, including nutrient perturbation, infection, radiation and inflammation, induce oxidative stress, which causes the damage of cellular biomolecules and organelles. NAD+ and its metabolites function as crucial regulators to maintain cellular redox homeostasis through replenishing the reducing power or modulating the activity of NAD+-consuming enzymes including sirtuins and PARPs. However, disequilibrium of NAD+ metabolism could disturb physiological processes, including mitochondria function, circadian rhythm, inflammation, DNA repair and metabolism, leading to aging-associated dysfunction and cancer. NAD+ levels could be augmented by dietary NAD+ precursor, inhibitors of NAD+-consuming enzymes, caloric restriction and exercise. NAD+ boosters restore the bioenergetics, redox balance and signaling pathways, ameliorating the adverse effects of pathophysiological conditions, including infection, aging and cancer. Abbreviations: 2-HG, 2-hydroxyglutarate; α-KG, α-ketoglutarate; CCGs, clock-controlled genes; FOXO1, Forkhead Box O1; GSH, Glutathione; IDH1Mt, mutant isocitrate dehydrogenase 1; NOXs, NADPH oxidase; PER2, period circadian clock 2; PPP, pentose phosphate pathway; PGC-1α, peroxisome proliferator-activated receptor-gamma coactivator alpha; ROS, reactive oxygen species; OXPHOS, Oxidative phosphorylation; TCA cycle, tricarboxylic acid cycle
Paper: NAD+ metabolism: pathophysiologic mechanisms and therapeutic potential. Na Xie, et al. Signal Transduct Target Ther. 2020;5:227. PMC7539288, F6
Pathway figure: NAD+ deficits in aging-associated dysfunction and cancer
